One subsystem of Haecon_GEMv05, a genome-scale metabolic model of Haemonchus contortus: 1658 reactions (part 2 of 2).

Boundary reactions, extracellular, both ways: Isolecyl-Aspartate; Isolecyl-Glutaminyl-Glutamate; Isolecyl-Glycyl-Arginine; Isolecyl-Prolyl-Lysine; Isolecyl-Seryl-Arginine; Isolecyl-Tryptophanyl-Tyrosine; Leucyl-Alanyl-Arginine; Leucyl-Asparaginyl-Aspartate; Leucyl-Aspartyl-Lysine; Leucyl-Leucyl-Tryptophan; Leucyl-Proline; Leucyl-Prolyl-Arginine; Leucyl-Seryl-Tryptophan; Leucyl-Tryptophan; Leucyl-Tryptophanyl-Arginine; Leucyl-Tyrosyl-Tyrosine; Leucyl-Valine; Lysyl-Arginyl-Leucine; Lysyl-Cysteinyl-Histidine; Lysyl-Glutaminyl-Phenylalanine; Lysyl-Glutamyl-Glutamate; Lysyl-Lysyl-Lysine; Lysyl-Phenylalanyl-Isoleucine; Lysyl-Tryptophanyl-Arginine; Lysyl-Tyrosyl-Isoleucine; Lysyl-Valyl-Phenylalanine; Lysyl-Valyl-Tryptophan; Methionyl-Arginyl-Leucine; Methionyl-Asparaginyl-Tyrosine; Methionyl-Glutaminyl-Tyrosine; Methionyl-Glycyl-Arginine; Methionyl-Histidyl-Lysine; Methionyl-Methionyl-Isoleucine; Methionyl-Phenylalanyl-Arginine; Methionyl-Tryptophanyl-Phenylalanine; Phenylalanyl-Asparaginyl-Methionine; Phenylalanyl-Aspartate; Phenylalanyl-Glutaminyl-Phenylalanine; Phenylalanyl-Leucine; Phenylalanyl-Leucyl-Aspartate; Phenylalanyl-Leucyl-Histidine; Phenylalanyl-Lysyl-Alanine; Phenylalanyl-Lysyl-Proline; Phenylalanyl-Phenylalanine; Phenylalanyl-Phenylalaninyl-Asparagine; Phenylalanyl-Phenylalaninyl-Threonine; Phenylalanyl-Prolyl-Arginine; Phenylalanyl-Seryl-Tryptophan; Phenylalanyl-Threonyl-Lysine; Phenylalanyl-Tryptophanyl-Leucine; Phenylalanyl-Tyrosine; Phenylalanyl-Tyrosinyl-Glutamine; Phenylalanyl-Tyrosinyl-Lysine; Prolyl-Arginyl-Aspartate; Prolyl-Arginyl-Cysteine; Prolyl-Asparaginyl-Cysteine; Prolyl-Cysteine; Prolyl-Glutaminyl-Proline; Prolyl-Glutamatsyl-Lysine; Prolyl-Histidine; Prolyl-Histidyl-Tyrosine; Prolyl-Leucyl-Arginine; Prolyl-Lysyl-Proline; Prolyl-Phenylalanine; Prolyl-Prolyl-Arginine; Prolyl-Prolyl-Proline; Prolyl-Tryptophanyl-Lysine; Prolyl-Tryptophanyl-Threonine; Prolyl-Valyl-Glutamine; Seryl-Arginyl-Alanine; Seryl-Arginyl-Tryptophan; Seryl-Cysteinyl-Arginine; Seryl-Glycyl-Glutamate; Seryl-Lysyl-Histidine; Seryl-Phenylalanyl-Lysine; Seryl-Tryptophanyl-Histidine; Threonyl-Arginyl-Tyrosine; Threonyl-Asparaginyl-Tyrosine; Threonyl-Glutaminyl-Glutamate; Threonyl-Glutaminyl-Tyrosine; Threonyl-Histidinyl-Histidine; Threonyl-Isoleucyl-Arginine; Threonyl-Methionyl-Arginine; Threonyl-Phenylalanyl-Arginine; Threonyl-Seryl-Arginine; Threonyl-Threonyl-Arginine; Threonyl-Tyrosyl-Methionine; Tryptophanyl-Alanyl-Proline; Tryptophanyl-Arginyl-Alanine; Tryptophanyl-Aspartyl-Aspartate; Tryptophanyl-Glutaminyl-Glutamine; Tryptophanyl-Glutamyl-Glycine; Tryptophanyl-Glutamyl-Leucine; Tryptophanyl-Glutamyl-Proline; Tryptophanyl-Glutamyl-Tyrosine; Tryptophanyl-Glycyl-Leucine; Tryptophanyl-Glycyl-Phenylalanine; Tryptophanyl-Glycyl-Valine; Tryptophanyl-Histidyl-Methionine; Tryptophanyl-Isoleucyl-Lysine; Tryptophanyl-Isoleucyl-Tryptophan; Tryptophanyl-Leucyl-Valine; Tryptophanyl-Lysine; Tryptophanyl-Methionyl-Arginine; Tryptophanyl-Methionyl-Valine; Tryptophanyl-Phenylalanine; Tryptophanyl-Prolyl-Glycine; Tryptophanyl-Prolyl-Leucine; Tryptophanyl-Prolyl-Valine; Tryptophanyl-Seryl-Tyrosine; Tryptophanyl-Threonyl-Glutamate; Tryptophanyl-Threonyl-Isoleucine; Tryptophanyl-Threonyl-Tyrosine; Tryptophanyl-Tyrosyl-Glutamine; Tryptophanyl-Tyrosyl-Tyrosine; Tryptophanyl-Valyl-Aspartate; Tyrosyl-Alanine; Tyrosyl-Alaninyl-Phenylalanine; Tyrosyl-Arginyl-Glutamate; Tyrosyl-Arginyl-Serine; Tyrosyl-Aspartyl-Arginine; Tyrosyl-Cysteinyl-Glycine; Tyrosyl-Cysteinyl-Threonine; Tyrosyl-Glutamate; Tyrosyl-Leucyl-Arginine; Tyrosyl-Phenylalanyl-Tyrosine; Tyrosyl-Threonine; Tyrosyl-Tryptophanyl-Phenylalanine; Tyrosyl-Tyrosine; Tyrosyl-Valyl-Methionine; Valyl-Arginyl-Glycine; Valyl-Histidyl-Asparagine; Valyl-Leucyl-Phenylalanine; Valyl-Lysyl-Tyrosine; Valyl-Phenylalanyl-Arginine; Valyl-Prolyl-Tryptophan; Valyl-Seryl-Arginine; Valyl-Tryptophanyl-Phenylalanine; Valyl-Tryptophanyl-Valine; Valyl-Valine; Tryptophanyl-Glycyl-Aspartate; SM pool; L-Homocystine; core 4; F1alpha; D-Galactosamine; glcnac-alpha-1,4-core 1; Menaquinone-10; Menaquinone-11; Menaquinone-7.

Boundary reactions, extracellular, both ways: Menaquinone-9; de-Fuc form of PA6 (wo peptide linkage); lipoamide; N-acetylgalactosamine; N-acetylneuraminate; creatine-phosphate; cis-aconitate; azelaic acid; phosphatidate-LD-TAG pool; O-methylhippurate; glycogenin G4G4; 3alpha,7alpha-dihydroxy-5beta-cholestanate; 3alpha,7alpha,12alpha-trihydroxy-5beta-cholestanate; 5beta-cholestane-3alpha,7alpha,26-triol; 7alpha-hydroxycholest-4-en-3-one; 7alpha,12alpha-dihydroxycholest-4-en-3-one; 7-Ketolithocholate; 2-oxobutyrate; Glutarate; D-gluconic acid; fumarate; Glycylleucine; Glycyl-Phenylalanine; Glycylproline; malate; PPi; indoleacetate; NH4+; galactitol; D-glucarate; glucuronate; maltohexaose; putrescine; spermidine; xanthine; 4-hydroxybenzoate; 3,4-dihydroxyphenylacetate; Menaquinone-8; Indole; Methanethiol; phenylpyruvate; tyramine; 2-hydroxyphenylacetate; lanosterol; vanillylmandelate; glyoxalate; 2-methylbutyrylglycine; 3-methylcrotonoylglycine; isovalerylglycine; N-Acetyl-Tyrosine; Succinylacetone; Vanil-Lactate; N-Acetylvanilalanine; 2-Hydroxy-3-Methyl-Valerate; 2-Hydroxy-Isovalerate; 2-Methyl-3-Hydroxy-Butyrate; 2-Methyl-3-Hydroxy-Valerate; 3-Hydroxy-3-Methyl-Glutarate; 3-Methyl-Glutaconate; 3-Methyl-Glutarate; Propionyl-Glycine; Mevalonate-Lactone; Tiglyl Glycine; 3-Hydroxy-Glutarate; Glutaconate; 3-Hydroxyisovaleric Acid; 3-Hydroxy-Adipate; 3-Hydroxy-Sebacic Acid; 3-Hydoxy-Suberic Acid; 5-Hydroxyhexanoic Acid; 7-Hydroxy-Octanoate; Ethylmalonic Acid; Hexanoyl-Glycine; Methyl-Succinate; Suberyl-Glycine; 4-Hydroxy-Butyrate; 2-Hydroxy-Isocaproate; 2-Hydroxy-Glutarate; 7Z,10Z-Hexadecadienoic Acid; (Z,Z,Z)-7,10,13-Hexadecatrienoic Acid; Trans-Delta-2-Heptadecanoic Acid; Trans,Cis,Cis-2,11,14-Eicosatrienoic Acid; 5,8,11,14,17-Eicosapentenoic Acid; isobutyrylglycine; N-acetyl-L-cysteine; 4-coumarate; succinate semialdehyde; 15(R)-HEPE; ecgonine-methyl ester; 12-hydroxy-arachidonate; 18-hydroxy-arachidonate; squalene; 5-guanidino-2-oxopentanoate; 4-androstene-3,17-dione; dehydroepiandrosterone; 16alpha-hydroxydehydroepiandrosterone; 5alpha-androstane-3,17-dione; 5alpha-androstane-3alpha,17beta-diol; estrone; 2-hydroxyestrone; 2-hydroxyestradiol-17beta; 2-methoxyestrone; 2-methoxyestradiol-17beta; 21-hydroxyallopregnanolone; 11-deoxycortisol; 11-deoxycorticosterone; pregnenolone; allopregnanolone; 17alpha-hydroxyprogesterone; 17alpha-hydroxypregnenolone; 5alpha-pregnane-3,20-dione; cholesterol-ester-palm; pregnenolone sulfate; 17alpha-hydroxypregnenolone sulfate; 24-hydroxycholesterol; 26-hydroxycholesterol; 25-hydroxycholesterol; desmosterol; cholesterol-sulfate; 3-iodo-L-tyrosine; 3,5-diiodo-L-tyrosine; 13-cis-retinoate; 9-cis-retinoate; 2,5-dihydroxybenzoate; 3,4-dihydroxymandelate; formyl-N-acetyl-5-methoxykynurenamine; peroxynitrite; (18R)-HEPE; 5(S)-HEPE; 5,15-DiHETE; 15-deoxy-prostaglandin J2; 11-dehydro-thromboxane B2; 4-hydroxy-2-nonenal; homocysteine-thiolactone; gamma-glutamyl-cysteine; N8-acetylspermidine; 5-methoxytryptophol; melatonin; 6-hydroxymelatonin; tryptamine; picolinic acid; N-methylsalsolinol; salsolinol; uroporphyrin I; N-methylhistamine; porphobilinogen; 1,3-diaminopropane; methylamine; propane-1,2-diol; S-adenosylmethioninamine.

Boundary reactions, extracellular, both ways: L-xylulose; D-xylulose; malonic-dialdehyde; sphingosine; hexadecenoylcarnitine(9); imidazole-4-acetate; 5-hydroxytryptophol; 5,10-methylene-THF; protoporphyrin; aminoacetone; quinonoid dihydrobiopterin; sphinganine; selenomethionine; N1-acetylspermidine; calcitriol; (2S)-pristanic acid; 12,13-hydroxyoctadec-9(z)-enoate; 9,10-hydroxyoctadec-12(Z)-enoate; fructose-1,6-bisphosphate; cocaine; 5-amino-2-oxopentanoic acid; Very Low Density Lipoprotein; Intermediate Density Lipoprotein; Low Density Lipoprotein; High Density Lipoprotein; apoB100; apoC1; apoC2; apoC3; apoE; Dopamine 4-O-Sulphate; Dopamine-4-O-Glucuronide; Dopamine-3-O-Glucuronide; 4-S-Glutathionyl-5,6-Dihydroxyindoline; 5-S-Cysteinyldopamine; 5-S-glutathionyl-dopamine; 6,7-dihydroxy-1,2,3,4-tetrahydroisoquinoline; 1,2-dehydrosalsolinol; GD3; glucosylceramide pool; GM3; CMP-N-acetylneuraminate; GD2; GD1a; 3,4-Dihydroxyphenylethanol; PI pool; 12(S)-HHT; 5-S-glutathionyl-L-dopa; 5-S-Cysteinylglycine Dopa; 5-S-cysteinyldopa; Galactosyl Glucosyl Ceramide; GA1; GM1alpha; GM2alpha; Ganglioside Gm1; GM1b; GD1b; GT1b; NADH; 12-Dehydrocholic acid; 12-Oxodeoxycholic acid; 12oxo-3alpha,7alpha-Dihydroxy-5beta-cholan-24-oic acid; 3-Dehydrochenodeoxychollyc acid; 7oxo-3alpha-hydroxy-5beta-cholan-24-oic acid; 3-Dehydrocholic acid; 3oxo-7alpha,12alpha-Dihydroxy-5beta-cholan-24-oic acid; 3-dehydro-Deoxycholate; 3-dehydro-Lithocholate; 7-Dehydrochenodeoxycholic acid; 7oxo-3alpha-hydroxy-5beta-cholan-24-oic acid; 7-Dehydrocholic acid; 7-Oxodeoxycholic acid; 7oxo-3alpha,12alpha-Dihydroxy-5beta-cholan-24-oic acid; Cholic acid-24glucuronide, CA-24G; Cholic acid 3-sulfate; Chenodeoxycholic acid-24glucuronide, CDCA-24G; Chenodeoxycholic acid-3glucuronide, CDCA-3G; Coprostanol; Deoxycholic acid-24glucuronide, CDA-24G; Deoxycholic acid-3glucuronide, CDA-3G; Deoxycholic acid 3-sulfate; Glycocholic acid 3-sulfate; Glycochenodeoxycholic acid 3-sulfate; Glycodeoxycholic acid 3-sulfate; Glycoursodeoxycholic acid 3-sulfate; Hyocholic acid-24glucuronide, HCA-24G; Hyocholic acid-6glucuronide, HCA-6G; Hyodeoxycholic acid-24glucuronide, HDCA-24G; Hyodeoxycholic acid-6glucuronide, HDCA-6G; Hyocholic acid; gamma-Muricholate; Isochenodeoxycholic acid; 3beta,7alpha-Dihydroxy-5beta-cholanic acid; Isochenodeoxycholic acid; 3beta,7alpha,12alpha-Trihydroxy-5beta-cholanic acid; Lithocholic acid-24glucuronide, CDCA-24G; Lithocholic acid-3glucuronide, CDCA-3G; Lithocholic acid 3-sulfate; Taurocholic acid 3-sulfate; Taurochenodeoxycholic acid 3-sulfate; Taurodeoxycholic acid 3-sulfate; Taurohyocholic acid; N-(3alpha,6alpha,7alpha-Trihydroxy-5beta-cholan-24-oyl)taurine; Tauroursodeoxycholic acid 3-sulfate; Ursocholic acid; 3alpha,7beta,12alpha-Trihydroxy-5beta-cholan-24-oic acid; 3alpha,7beta,12alpha-Trihydroxy-5beta-cholanic acid; 7beta-Hydroxyisocholic acid; 7-Epicholic acid; Ursodeoxycholic acid 3-sulfate; 12-HT or M-VI, 12-hydroxy tacrolimus; 13,31-O-Didesmethyl-tacrolimus; 13-O-desmethyl tacrolimus, 13-DMT or M-I; 1,4-Dihydroxy-midazolam; 13,15-O-didesmethyl tacrolimus; 15,31-O-Didesmethyl-tacrolimus; 15-DMT or M-III, 15-O-desmethyl tacrolimus; 1-hydroxy S-ibuprofen; 1-hydroxy S-ibuprofen-glucuronide; 1'-OH-midazolam-glucuronide; 1'-OH-midazolam; 2-hydroxy-atorvastatin-acid / ortho-hydroxy-atorvastatin acid; 2-hydroxy-atorvastatin-acyl-glucuronide; 2-hydroxy-atorvastatin-lactone / ortho-hydroxy-atorvastatin lactone; 2-hydroxy-atorvastatin-lactone-glucuronide; 2-hydroxy-R-ibuprofen; 2-hydroxy-S-ibuprofen; 2-hydroxy S-ibuprofen-glucuronide; 31-DMT or M-II, 31-O-desmethyl tacrolimus; 3'-alpha,5'beta-dihydroxy-pravastatin / 3'-alpha5'beta6'beta-trihydroxy pravastatin; 3',5'-dihydrodiol-simvastatin-lactone form; 3-hydroxy R-ibuprofen; 3-hydroxy S-ibuprofen; 3-hydroxy S-ibuprofen-glucuronide; 3''-hydroxy-lovastatin acid form; 3'-S-hydroxy-pravastatin; 3'-S-hydroxy-pravastatin-tetranor; 3'-hydroxy-simvastatin-acid form; 3-alpha-iso-pravastatin; 3-hydroxy-acetaminophen; 4-beta-OH-gliclazide; 4-hydroxy-atorvastatin-acid / para-hydroxy-atorvastatin acid; 4-hydroxy-atorvastatin-lactone / para-hydroxy-atorvastatin lactone; 4-OH-midazolam-glucuronide; 4-OH-midazolam; 3-keto-5,6,-dihydroxy-pravastatin; 5,6-epoxy-3-alpha-iso-pravastatin; 5-hydroxy-fluvastatin; 5-hydroxy-fluvastatin-glucuronide; 6-alpha-OH-gliclazide; 6-beta-OH-gliclazide; 6-beta-OH-gliclazide-glucuronide; 6'-beta-carboxy-simvastatin-acid form; 6-epipravastatin; 6'-beta-hydroxy-lovastatin lactone form; 6'-beta-hydroxy-methyl-simvastatin-acid form; 6'-beta-hydroxy simvastatin acid; 6'-exomethylene-lovastatin-acid form; 6'-exomethylene-lovastatin lactone form; 6-hydroxy-fluvastatin; 6-hydroxy-fluvastatin-glucuronide; 7-alpha-OH-gliclazide; 7-beta-OH-gliclazide; 7-beta-OH-gliclazide-glucuronide; 7-hydroxy-3-alpha-iso-pravastatin.

Boundary reactions, extracellular, both ways: acetaminophen/paracetamol; Acetaminophen glucuronide; acetaminophen-glutathione-conjugate; allopurinol; AM19 (cyclosporine); AM1A4N (cyclosporine); AM1Ac (cyclosporine); AM1A (cyclosporine); AM1AL (cyclosporine); AM1c4N9 (cyclosporine); AM1c9 (cyclosporine); AM1c (cyclosporine); AM1c-glucuronide (cyclosporine); AM1 (cyclosporine); AM4N9 (cyclosporine); AM4N (cyclosporine); AM9 (cyclosporine); atorvastatin-acid; atorvastatin-lactone; R-carboxy ibuprofen; S-carboxy ibuprofen; S-carboxy ibuprofen glucuronide; carboxy-gliclazide; cerivastatin; cerivastatin-M1; cerivastatin-M23; cerivastatin-M24; cyclosporine; cyclosporine-sulphate; cysteine-conjugate-acetaminophen; deoxy-fluvastatin-dinor; N-desisopropyl-fluvastatin; dehydro-gliclazide; desacyl dehydro-pravastatin; 31-O-Desmethyl,19-Hydroxy,37, 39-Epoxy-tacrolimus; fluvastatin; des-isopropyl-dihydro-fluvastatin-tetranor; des-isopropyl-dihydro-fluvastatin-tetranor-glucuronide; glucuronide-conjugate of 3-methoxy-acetaminophen; Gliclazide; glucuronide-thiomethyl-acetaminophen conjugate; ibuprofen-R; ibuprofen-S; ibuprofen acyl glucuronide; 3'-hydroxy-iso-delta-4',5'-hydroxy acid form of lovastatin; Losartan-E3174/ losartan-M6; Losartan; Losartan-N1-glucuronide; Losartan-M1; Losartan-M2; Losartan-M4 (glucuronide derivative); Losartan-M5; Losartan-N2-glucuronide / Losartan-M7; lovastatin lactone form; Midazolam; Midazolam-glucuronide; acetaminophen-mercapturate-conjugate/N-acetyl-cysteine-acetaminophen; Methyl-hydroxy-gliclazide; N-desmethyl-rosuvastatin; acid metabolite of nifedipine; lactone form of nifedipine; Nitropyridine metabolite of nifedipine; hydroxy metabolite of nifedipine; oxypurinol; oxypurinol-1-riboside; oxypurinol-7-riboside; des-isoproylpropionic-acid-fluvastatin; pitavastatin; pitavastatin-lactone; pitavastatin-M3; pravastatin; pravastatin glucuronide; rosuvastatin; rosuvastatin-5S-lactone; sulphate-conjugate-3-methoxy-acetaminophen; simvastatin lactone form; simvastatin dihydroxy acid form; sulphate-conjugate of thiomethyl-acetaminophen; sulphate-conjugate-acetaminophen; Tacrolimus; taurine conjugate of S-ibuprofen; threo-isomer of fluvastain; trans-lactone-fluvastatin; Torasemide; Torasemide-M1; Torasemide-M3; Torasemide-M5; triol metabolite of pravastatin; thiomethyl-sulphoxide-acetaminophen-glucuronide; thiomethyl-sulphoxide-acetaminophen-sulphate; 1-alpha,25-dihydroxyvitamin D2; 2-arachidonoylglycerol; TAG-chylomicron pool; 1,2-diacylglycerol-chylomicron pool; fatty acid-chylomicron pool; 1-acylglycerol-chylomicron pool; 1,2-diacylglycerol-VLDL pool; fatty acid-VLDL pool; 1-acylglycerol-VLDL pool; fatty acid-uptake pool; (10Z)-heptadecenoic acid; (11Z,14Z)-eicosadienoic acid; (11Z,14Z,17Z)-eicosatrienoic acid; (13Z)-eicosenoic acid; (13Z)-octadecenoic acid; (13Z,16Z)-docosadienoic acid; (7Z)-octadecenoic acid; (7Z)-tetradecenoic acid; 10,13,16,19-docosatetraenoic acid; 10,13,16-docosatriynoic acid; 12,15,18,21-tetracosatetraenoic acid; 13,16,19-docosatrienoic acid; 7-palmitoleic acid; 8,11-eicosadienoic acid; 9-eicosenoic acid; 9-heptadecylenic acid; cis-cetoleic acid; heneicosanoic acid; mead acid; nonadecylic acid; physeteric acid; tricosanoic acid; tridecylic acid; ximenic acid; bile-PC pool; retinyl palmitate; Li+; guanidine; metformin; quinidine; Mg2+; Cu2+; cimetidine; biomass; chenodiol; LacCer pool; Chylomicron Lipoprotein; steroids; xenobiotics; arachidonate derivatives; 1,2-diacylglycerol-LD-PC pool; N-formyl-L-glutamate; alpha-muricholic acid; beta-muricholic acid; dehydrocholic acid; tauro-alpha-muricholic acid; omega-muricholic acid; taurohyocholic acid; glycohyocholic acid; glycohyodeoxycholic acid.

Boundary reactions, extracellular, both ways: glycodehydrocholic acid; hyocholic acid; tauro-omega-muricholic acid; tauro-beta-muricholic acid; murideoxycholic acid; taurodehydrocholic acid; tauro-hyodeoxycholic acid; (2R)-pristanic acid.

Subsystem: Exchange/demand reactions